Histidine biosynthesis bifunctional protein hisB (hisB, b2022, UniProt P06987); also called Histidinol-phosphatase, Imidazoleglycerol-phosphate dehydratase, IGPD

Organism: Escherichia coli K-12 MG1655
EC: 3.1.3.15, 4.2.1.19
Location: Cytoplasm
General function: Involved in catalytic activity
Specific function: D-erythro-1-(imidazol-4-yl)glycerol 3- phosphate = 3-(imidazol-4-yl)-2-oxopropyl phosphate + H(2)O

Metabolites:
D-Erythro-imidazole-glycerol-phosphate; Histidinol phosphate; Imidazole acetol-phosphate; Inorganic phosphate; L-Histidinol; L-histidinol-phosphate; Phosphate; Water

Gene Ontology:
Component: cell part; cytoplasm; intracellular part
Function: carbon-oxygen lyase activity; catalytic activity; histidinol-phosphatase activity; hydro-lyase activity; hydrolase activity; hydrolase activity, acting on ester bonds; imidazoleglycerol-phosphate dehydratase activity; lyase activity; phosphatase activity; phosphoric ester hydrolase activity
Process: cellular amino acid and derivative metabolic process; cellular amino acid metabolic process; cellular metabolic process; histidine biosynthetic process; histidine family amino acid metabolic process; histidine metabolic process; metabolic process

References:
PMID 9278503, PMID 3062174, PMID 3007936, PMID 16738553, PMID 9097040